# IFNA17
Organism: Homo sapiens
Protein name: Interferon alpha-17

Receptors in cell-cell communication lists:
IFNAR1 (Interferon alpha/beta receptor 1): listed by CellCall (via LIANA), CellTalkDB, ConnectomeDB2025, Guide to Pharmacology (via LIANA), LRdb, NicheNet v1, NicheNet v2, OmniPath ligrecextra, Pavlicev 2017, Ramilowski 2015, connectomeDB2020, iTALK; secreted ligand; literature supported; stimulation; PMID 21856167, 7623815
IFNAR2 (Interferon alpha/beta receptor 2): listed by CellCall (via LIANA), CellTalkDB, ConnectomeDB2025, Guide to Pharmacology (via LIANA), LRdb, NicheNet v1, NicheNet v2, OmniPath ligrecextra, Pavlicev 2017, Ramilowski 2015, connectomeDB2020, iTALK; secreted ligand; literature supported; stimulation; PMID 21856167, 8969169, 7623815
IFNAR1+IFNAR2: listed by CellCall (via LIANA), CellChatDB (via LIANA), CellChatDB v2, CellPhoneDB v5, Cellinker (via LIANA), ICELLNET (via LIANA), ICELLNET v2, LIANA consensus, OmniPath ligrecextra; IFN-I signalling; secreted signaling; KEGG: hsa04060; Signaling by Interferon; ligand-receptor; Cytokine: type 2; PMID 15032600, 21856167
IFNA2+IFNAR1+IFNAR2: listed by CellPhoneDB (via LIANA), OmniPath ligrecextra